CDC42SE1
Organism: Homo sapiens
Identifier: Q9NRR8
Protein name: CDC42 small effector protein 1

Regulation collected from pathway and interaction resources:
AR (Androgen receptor) regulates transcription of CDC42SE1 [HTRIdb; PMID 20610535]

Intercellular roles and location: intracellular, plasma membrane